Ortholog: salicylate---[aryl-carrier protein] ligase
KEGG ortholog K12238
Symbol: pchD
EC: 6.2.1.61

## Pathways
  Biosynthesis of siderophore group nonribosomal peptides (map01053)

## Functional classification
  KEGG Orthology (KO) > Brite Hierarchies > Protein families: metabolism > Polyketide biosynthesis proteins
  Enzymes > 6. Ligases > 6.2  Forming carbon-sulfur bonds > 6.2.1  Acid-thiol ligases > 6.2.1.61  salicylate---[aryl-carrier protein] ligase
  Polyketide biosynthesis proteins > Nonribosomal peptide synthetase (NRPS) > Nonlinear NRPS > Pyochelin synthetase

## Genes in model organisms
  Pseudomonas aeruginosa PAO1: pchD

## Cross-references
  COG: COG1021

## References
  Quadri LE et al. Assembly of the Pseudomonas aeruginosa nonribosomal peptide siderophore pyochelin: In vitro reconstitution of aryl-4, 2-bisthiazoline synthetase activity from PchD, PchE, and PchF. Biochemistry 38:14941-54 (1999) doi:10.1021/bi991787c
